MIBiG BGC0000385: lysobactin

Organism: Lysobacter sp. ATCC 53042 (NCBI taxon 324869)
Biosynthetic class: NRPS, Type I
Locus: JF412274.1, positions 79934-129211
Annotation: completeness unknown, quality questionable.

Compounds
lysobactin: C58H97N15O17, 1275.7187 Da; SMILES CC[C@H](C)[C@@H]1NC(=O)[C@@H](CCCNC(N)=N)NC(=O)[C@H](CC(C)C)NC(=O)[C@@H](NC(=O)[C@@H](NC(=O)[C@H](CC(C)C)NC(=O)[C@H](N)CC(C)C)[C@H](OC(=O)[C@H](CO)NC(=O)[C@@H](NC(=O)CNC(=O)[C@@H](NC1=O)[C@H](C)O)[C@H](O)C(N)=O)C1=CC=CC=C1)[C@H](O)C(C)C; bioactivity: antibacterial; database ids npatlas:NPA017094, pubchem:197270

Genes, in cluster order
AEH59096.1 (101 aa, - strand): hypothetical protein
AEH59097.1 (30 aa, - strand): RNA-directed RNA polymerase
AEH59098.1 (63 aa, - strand): unknown
AEH59099.1 (3829 aa, + strand): amino acid adenylation domain-containing protein/NRPS. predicted role: biosynthetic; domain order AMP-binding - PCP - Condensation_Dual - AMP-binding - PCP - Condensation_LCL - AMP-binding - PCP - Condensation_LCL - AMP-binding - PCP
AEH59100.1 (8536 aa, + strand): amino acid adenylation domain-containing protein/NRPS. predicted role: biosynthetic; domain order Condensation_LCL - AMP-binding - PCP - Condensation_LCL - AMP-binding - PCP - Condensation_Dual - AMP-binding - PCP - Condensation_LCL - Condensation_LCL - AMP-binding - PCP - Condensation_LCL - AMP-binding - PCP - Condensation_LCL - AMP-binding - PCP - Condensation_LCL - AMP-binding - PCP - Thioesterase - Thioesterase
AEH59101.1 (530 aa, + strand): lactamase B
AEH59102.1 (602 aa, + strand): ABC transporter/permease/ATP-binding protein. predicted role: transport
AEH59103.1 (1073 aa, + strand): RND superfamily protein/acriflavin resistance protein. predicted role: transport
AEH59104.1 (425 aa, + strand): membrane fusion protein precursor. predicted role: transport
AEH59105.1 (1074 aa, + strand): RND superfamily protein/acriflavin resistance protein. predicted role: transport

Assembly line
Modules named Unk have no recorded position, so they may be out of order or listed twice.
Module Unk01 on AEH59099.1 (NRPS type1): adenylation selecting leucine, D-leucine, isoleucine, valine, serine, lysine, phenylalanine, alanine [ATP-PPi exchange assay; Structure-based inference; Sequence-based prediction]
Module Unk02 on AEH59099.1 (NRPS type1): adenylation selecting leucine [Structure-based inference; Sequence-based prediction]
Module Unk03 on AEH59099.1 (NRPS type1): adenylation selecting phenylalanine, beta-hydroxyphenylalanine [Structure-based inference; Sequence-based prediction]
Module Unk04 on AEH59099.1 (NRPS type1): adenylation selecting leucine, 3R-hydroxyleucine [Structure-based inference; Sequence-based prediction]
Module Unk05 on AEH59100.1 (NRPS type1): adenylation selecting leucine [Structure-based inference; Sequence-based prediction]
Module Unk06 on AEH59100.1 (NRPS type1): adenylation selecting arginine, D-arginine [ATP-PPi exchange assay; Structure-based inference; Sequence-based prediction]
Module Unk07 on AEH59100.1 (NRPS type1): adenylation selecting isoleucine [Structure-based inference; Sequence-based prediction]
Module Unk08 on AEH59100.1 (NRPS type1): adenylation selecting threonine, allo-threonine [Structure-based inference; Sequence-based prediction]
Module Unk09 on AEH59100.1 (NRPS type1): adenylation selecting glycine [ATP-PPi exchange assay; Structure-based inference; Sequence-based prediction]
Module Unk10 on AEH59100.1 (NRPS type1): adenylation selecting asparagine, 3S-hydroxyasparagine [Structure-based inference; Sequence-based prediction]
Module Unk11 on AEH59100.1 (NRPS type1): adenylation selecting serine [Structure-based inference; Sequence-based prediction]

References: PMID 21609846